Ins(1,4,5)P3 (cpd00916) in ModelSEED biochemistry

formula C6H9O15P3, charge -6, mass 417.0; SMILES O=P([O-])([O-])O[C@@H]1[C@H](O)[C@H](O)[C@@H](OP(=O)([O-])[O-])[C@H](OP(=O)([O-])[O-])[C@H]1O; InChIKey MMWCIQZXVOZEGG-XJTPDSDZSA-H

Synonyms: 1D-myo-inositol (1,4,5)-trisphosphate; 1D-myo-Inositol 1,4,5-trisphosphate; 1D-myo-inositol 1,4,5-triphosphate hexaanion; 1D-myo-inositol 1,4,5-triphosphate(6-); 1D-myo-inositol 1,4,5-tris(phosphate); 1D-myo-inositol 1,4,5-trisphosphate; 1D-myo-inositol 1,4,5-trisphosphate hexaanion; D-myo-inositol (1,4,5)-trisphosphate

KEGG C01245; MetaCyc INOSITOL-1-4-5-TRISPHOSPHATE; ChEBI 203600; BiGG mi145p

Formed in:
- H2O + Inositol 1,3,4,5-tetrakisphosphate <=> Phosphate + Ins(1,4,5)P3 (rxn02461, EC 3.1.3.62)
- H2O + Phosphatidylinositol-4,5-bisphosphate <=> H+ + Ins(1,4,5)P3 + 1,2-Diacyl-sn-glycerol (rxn06378, EC 3.1.4.11)
- H2O + 0.01 Phosphatidylinositol-4,5-bisphosphate <=> Ins(1,4,5)P3 + 0.01 1,2-Diacylglycerol, yeast-specific (rxn09540)
- Ins(1,4,5)P3 [inside] <=> Ins(1,4,5)P3 [outside] (rxn13345)
- H2O + PHOSPHATIDYL-MYO-INOSITOL-45-BISPHOSPHA <=> H+ + Ins(1,4,5)P3 + 1,2-Diacyl-sn-glycerol (rxn17860, EC 3.1.4.11)
- H2O + Inositol 1,4,5,6-tetrakisphosphate <=> Phosphate + Ins(1,4,5)P3 (rxn21248, EC 3.1.3.-)
- ATP + D-myo-Inositol 4,5-bisphosphate <=> ADP + H+ + Ins(1,4,5)P3 (rxn21251, EC 2.7.1.151)
- H2O + Phosphatidylinositol-4,5-bisphosphate <=> Ins(1,4,5)P3 + 12dgr_BS (rxn30185)
- H2O + Phosphatidylinositol-4,5-bisphosphate <=> H+ + Ins(1,4,5)P3 + 1,2-Diacyl-sn-glycerol (rxn39400)
- H2O + Phosphatidylinositol-4,5-bisphosphate <=> H+ + Ins(1,4,5)P3 + a 1,2-diacyl-sn-glycerol (rxn50149)
- H2O + a 1-acyl-2-arachidonoyl-sn-glycero-3-phospho-D-myo-inositol 4,5-bisphosphate <=> H+ + Ins(1,4,5)P3 + an 1-acyl-2-arachidonoyl-sn-glycerol (rxn57060)
- H2O + 1-octadecanoyl-2-(5Z,8Z,11Z,14Z)-eicosatetraenoyl-sn-glycero-3-phospho-1D-myo-inositol 4,5-bisphosphate => H+ + Ins(1,4,5)P3 + 1-octadecanoyl-2-(5Z,8Z,11Z,14Z-eicosatetraenoyl)-sn-glycerol (rxn57207)
- H2O + 2-arachidonoyl-sn-glycero-3-phospho-D-myo-inositol 4,5-bisphosphate => H+ + Ins(1,4,5)P3 + 2-Arachidonoylglycerol (rxn60167)
Consumed in:
- H2O + Ins(1,4,5)P3 <=> Phosphate + Inositol 1,4-bisphosphate (rxn02435, EC 3.1.3.56, 3.1.3.56-)
- ATP + Ins(1,4,5)P3 <=> ADP + H+ + Inositol 1,3,4,5-tetrakisphosphate (rxn02460, EC 2.7.1.127)
- ATP + Ins(1,4,5)P3 <=> ADP + H+ + Inositol 1,4,5,6-tetrakisphosphate (rxn04040, EC 2.7.1.151)
- 2 ATP + Ins(1,4,5)P3 <=> 2 ADP + 2 H+ + Inositol 1,3,4,5,6-pentakisphosphate (rxn23463, EC 2.7.1.151)